A drug group

Class:
* Antineoplastic
* DG01585  Estrogen receptor antagonist
* Hormonal agent
* DG01619  Estrogen receptor antagonist/modulator
* Metabolizing enzyme substrate
* DG01638  CYP2A6 substrate
* DG01642  CYP2C9 substrate
* DG01633  CYP3A/CYP3A4 substrate
* DG02913  CYP3A4 substrate

The drug group described above: Elacestrant
KEGG drug group DG03078

Members:
* D11671  Elacestrant (USAN/INN)
* D11672  Elacestrant hydrochloride (USAN)  <US>

Comment:
* ATC code: L02BA04
